Reaction: H2O + D-Gal alpha 1->6D-Gal alpha 1->6D-Glucose <-> D-Galactose + Melibiose (SABIO-RK)